A glycan

## Properties
* Mass: 990.9
* Composition: (Man)6

This glycan is Mannohexaose.
KEGG glycan G06266
Also called: (Man)6

## Cross-references
* CCSD
* GlyTouCan: G05297UU
* JCGGDB: JCGG-STR012317
